Reaction: nonanoate + NADPH = NADP(+) + 3,6-Nonadienal + H2O
Not balanced or not checked.
Compounds:
- nonanoate (MNXM12480; chebi:32361), C9H17O2, charge -1, SMILES CCCCCCCCC(=O)[O-]
- NADPH (MNXM738702; chebi:57783), C21H26N7O17P3, charge -4, SMILES NC(=O)C1=CN([C@@H]2O[C@H](COP(=O)([O-])OP(=O)([O-])OC[C@H]3O[C@@H](N4C=NC5=C4N=CN=C5N)[C@H](OP(=O)([O-])[O-])[C@@H]3O)[C@@H](O)[C@H]2O)C=CC1
- NADP(+) (MNXM5; chebi:58349), C21H25N7O17P3, charge -3, SMILES NC(=O)C1=CC=C[N+]([C@@H]2O[C@H](COP(=O)([O-])OP(=O)([O-])OC[C@H]3O[C@@H](N4C=NC5=C4N=CN=C5N)[C@H](OP(=O)([O-])[O-])[C@@H]3O)[C@@H](O)[C@H]2O)=C1
- 3,6-Nonadienal (MNXM726939; chebi:80444), C9H14O, charge 0, SMILES CC/C=C\C/C=C\CC=O
- H2O (WATER; mnx:WATER), H2O, charge 0, SMILES [H]O[H]

The same reaction in each source database:
- ModelSEED: H2O + NADP + 2 H+ + 3,6-Nonadienal = NADPH + Nonanoate

Names: aldehyde dehydrogenase [NAD(P)+]; ALDEHYDE-DEHYDROGENASE-NADORNOP+-RXN.c.metaexp.CPD-8505_CPD-8685_NADP_NADPH; ALDH; aldehyde:NAD(P)+ oxidoreductase; aldehyde dehydrogenase [NAD(P)(+)]
EC numbers: 1.2.1.5 (aldehyde dehydrogenase [NAD(P)(+)])
Source identifiers: ModelSEED rxn36591
MetaNetX MNXR181901
